Organism: Renibacterium salmoninarum (strain ATCC 33209 / DSM 20767 / JCM 11484 / NBRC 15589 / NCIMB 2235)

Sub-pathway: AMP from IMP
Step 1 of 2: Adenylosuccinate synthetase, gene purA (RSal33209_3390), UniProt A9WV79, EC 6.3.4.4
  IMP + L-aspartate + GTP = N(6)-(1,2-dicarboxyethyl)-AMP + GDP + phosphate + 2 H(+) [RHEA:15753]
  Cofactors: Mg(2+)
  Location: Cytoplasm
  Function: Plays an important role in the de novo pathway of purine nucleotide biosynthesis. Catalyzes the first committed step in the biosynthesis of AMP from IMP.
  Evidence for the pathway: by sequence model

Pathway: AMP biosynthesis via de novo pathway (purine metabolism) in Renibacterium salmoninarum (strain ATCC 33209 / DSM 20767 / JCM 11484 / NBRC 15589 / NCIMB 2235).
